EC 3.5.2.6: beta-lactamase (BRENDA) (part 31 of 44)
Reaction: A beta-lactam + H2O = a substituted beta-amino acid

kcat (continued):
- 5 s-1 for piperacillin (in 0.01 M phosphate buffer (pH 7.0), at 25°C); Kluyvera ascorbata [Rodriguez 2007]
- 5 s-1 for ticarcillin (at 30°C in 100 mM sodium phosphate (pH 7)); Alkalihalobacillus clausii [Girlich 2007]
- 5 s-1 for ticarcillin (pH and temperature not specified in the publication); Pseudomonas luteola [Doublet 2010]
- 5.3 s-1 for ampicillin (His6-tagged wild type OXA-1, pH 7.4, room temperature); Escherichia coli [Leonard 2008]
- 5.3 s-1 for cefepime; Pseudomonas aeruginosa [Samuelsen 2008b]
- 5.3 s-1 for cefotaxime (wild type, pH 7.4, room temperature); Escherichia coli [Leonard 2008]
- 5.4 s-1 for ampicillin (TEM-149 wild-type, pH 7.0, 25°C); Klebsiella aerogenes [Perilli 2008]
- 5.6 s-1 for cephaloridine (beta-lactamase C); Staphylococcus aureus [Zygmunt 1992]
- 5.6 s-1 for cephaloridine (enzyme 2, BRO-2); Moraxella catarrhalis [Eliasson 1992]
- 5.67 s-1 for amoxicillin (in 100 mM MES (pH 6.4)); Mycobacterium tuberculosis [Hugonnet 2007]
- 5.7 s-1 for piperacillin (mutant enzyme D170N); Burkholderia pseudomallei [Keith 2005]
- 5.8 s-1 for nitrocefin (25°C, pH 7.0); Pseudomonas aeruginosa [Castanheira 2004]
- 5.85 s-1 for nitrocefin (pH 7.5, 25°C, recombinant His-tagged wild-type enzyme); Klebsiella pneumoniae [Kumar 2018]
- 5.9 s-1 for ampicillin (beta-lactamases CTX-M-25); Escherichia coli [Munday 2004]
- 5.9 s-1 for benzyl [[(2R)-2-hydroxy-3-phenylpropanoyl]oxy]carbamate (pH not specified in the publication, temperature not specified in the publication); Enterobacter cloacae [Pelto 2010]
- 5.9 s-1 for cefuroxime (25°C, pH 7.0); Pseudomonas aeruginosa [Castanheira 2004]
- 50 s-1 for 7-(thienyl-2-acetamido)-3-[2-(4-N,N-dimethylaminophenylazo)pyridinium-methyl]-3-cephem-4-carboxylic acid; Escherichia coli [Lin 1998]
- 50 s-1 for biapenem (above, V67I mutant, 30°C, pH 6.5); Aeromonas hydrophila [Bebrone 2008]
- 50 s-1 for cephaloridine (mutant AmpC-A-S287N); Escherichia coli [Mammeri 2009]
- 50 s-1 for nitrocefin (pH 7.4, 22°C, T237S mutant enzyme); plasmid pBC [Papp-Wallace 2010]
- 500 s-1 for cephalothin (wild-type AmpC-A); Escherichia coli [Mammeri 2009]
- 500 s-1 for cephalotin (pH 7.0, 25°C); Pseudomonas aeruginosa [Lassaux 2011]
- 500 s-1 for Cloxacillin (wild-type, 25°C, pH 7, in presence of 1.1 mM sodium bicarbonate); plasmid pGEM-T-easy [Baurin 2009]
- 500 s-1 for panipenem (pH not specified in the publication, 30°C, recombinant enzyme); Pseudomonas otitidis [Borgianni 2015]
- 51 s-1 for doripenem (pH not specified in the publication, 30°C, recombinant enzyme); Pseudomonas otitidis [Borgianni 2015]
- 51 s-1 for Imipenem (pH 7.0, 25°C); Serratia fonticola [Fonseca 2011]
- 51 s-1 for piperacillin (enzyme 2, BRO-2); Moraxella catarrhalis [Eliasson 1992]
- 51 s-1 for piperacillin (pH 7.4, 22°C, wild-type enzyme); plasmid pBC [Papp-Wallace 2010]
- 510 s-1 for cefalothin (in 50 mM phosphate buffer (pH 7.0), at 30°C); Escherichia coli [Ishii 2007]
- 52 s-1 for cefotaxime; Escherichia coli [Alba 2005]
- 52 s-1 for nitrocefin (pH 7.4, 22°C, wild-type enzyme); plasmid pBC [Papp-Wallace 2010]
- 520 s-1 for ampicillin (wild type, pH 7.4, room temperature); Escherichia coli [Leonard 2008]
- 520 s-1 for ampicillin (wild-type enzyme, pH 7.0, 25°C); Stenotrophomonas maltophilia [Garrity 2004]
- 520 s-1 for cefotaxime (His6-tagged wild type OXA-1, pH 7.4, room temperature); Escherichia coli [Leonard 2008]
- 53 s-1 for cefalotin (pH 7.2, 25°C, recombinant enzyme); Escherichia coli [Makena 2015]
- 53 s-1 for cefuroxime; Stenotrophomonas maltophilia [Crowder 1998]
- 530 s-1 for cephalothin (beta-lactamases CTX-M-26); Klebsiella pneumoniae [Munday 2004]
- 532.5 s-1 for amoxicillin (pH 7.5, 25°C, recombinant His-tagged wild-type enzyme); Klebsiella pneumoniae [Kumar 2018]
- 535 s-1 for nitrocefin (wild-type enzyme); Serratia marcescens [Yamaguchi 2005]
- 54 s-1 for benzylpenicillin (pH 7.5, 30°C); Pseudomonas aeruginosa [Borgianni 2011]
- 54 s-1 for Imipenem; Pseudomonas aeruginosa [Juan 2008]
- 54 s-1 for Imipenem (VIM-13); Pseudomonas aeruginosa [Juan 2008]
- 54 s-1 for Imipenem (at 25°C in 50 mM sodium phosphate (pH 7.0)); Serratia fonticola [Fonseca 2007]
- 54 s-1 for Imipenem (pH 7.2, 25°C, recombinant enzyme); Escherichia coli [Makena 2015]
- 540 s-1 for cefuroxime; Serratia fonticola [Peduzzi 1997]
- 540 s-1 for cephalothin (wild-type AmpC-B2); Escherichia coli [Mammeri 2009]
- 5400 s-1 for ampicillin; Bacillus cereus [Guo 1999]
- 543 s-1 for cephalothin (pH and temperature not specified in the publication); Pseudomonas luteola [Doublet 2010]
- 544 s-1 for ampicillin (pH 7.5, 25°C, recombinant His-tagged wild-type enzyme); Klebsiella pneumoniae [Kumar 2018]
- 55 s-1 for benzylpenicillin (30°C, pH 7.0, plasmid-encoded, pBC1e, beta-lactamase ACT-1); Escherichia coli [Bauvois 2005]
- 55 s-1 for cephalexin (30°C, pH 7.0, plasmid-encoded, pBC2e, beta-lactamase MIR-1); Escherichia coli [Bauvois 2005]
- 55 s-1 for cephalexin (30°C, pH 7.0, plasmid-encoded, pBC4e, beta-lactamase CMY-2); Escherichia coli [Bauvois 2005]
- 55 s-1 for nitrocefin (pH 7.5, 30°C); Pseudomonas aeruginosa [Borgianni 2011]
- 550 s-1 for ampicillin; Staphylococcus aureus [Guo 1999]
- 550 s-1 for nitrocefin (at 30°C in 50mM sodium phosphate buffer (pH 7.0)); Pseudomonas fluorescens [Michaux 2008]
- 56 s-1 for ampicillin (D66W mutant, pH 7.4, room temperature); Escherichia coli [Leonard 2008]
- 56 s-1 for cefotaxime; Pseudomonas putida, Pseudomonas aeruginosa [Docquier 2003, Samuelsen 2008b]
- 56 s-1 for cefotaxime (pH not specified in the publication, 30°C, recombinant enzyme); Pseudomonas otitidis [Borgianni 2015]
- 56 s-1 for cephalothin (in 0.01 M phosphate buffer (pH 7.0), at 25°C); Kluyvera ascorbata [Rodriguez 2007]
- 560 s-1 for ampicillin; Pseudomonas putida [Koh 2008]
- 560 s-1 for ampicillin (enzyme diluted in HEPES buffer containing 50 microM ZnCl2 supplemented with bovine serum albumin); Pseudomonas putida [Koh 2008]
- 560 s-1 for cefazolin (30°C, pH 7.0, plasmid-encoded, pBC1e, beta-lactamase ACT-1); Escherichia coli [Bauvois 2005]
- 57 s-1 for carbenicillin (pH 7.0, 30°C, mutant R234K); Pseudomonas aeruginosa [Lim 2001]
- 570 s-1 for cephaloridine; Escherichia coli [Viadiu 1995]
- 570 s-1 for nitrocefin; Pseudomonas putida [Docquier 2003]
- 577 s-1 for Oxacillin (pH and temperature not specified in the publication); Acinetobacter sp. [Drawz 2010]
- 577 s-1 for Oxacillin (pH and temperature not specified in the publication, OXA-1 beta-lactamase); plasmid RGN238 [Drawz 2010]
- 58.3 s-1 for cefamandole (in 100 mM MES (pH 6.4)); Mycobacterium tuberculosis [Hugonnet 2007]
- 580 s-1 for ampicillin; Stenotrophomonas maltophilia [Crowder 1998]
- 583 s-1 for meropenem (pH 7.2, 25°C, recombinant enzyme); Escherichia coli [Makena 2015]
- 59 s-1 for Imipenem (lactamase ZnFe-L1, 25°C, pH 7.0); Escherichia coli [Hu 2009a]
- 590 s-1 for cephaloridine (mutant enzyme S164R); Providencia stuartii [Caporale 2004]
- 6 s-1 for ampicillin; Psychrobacter immobilis [Feller 1997]
- 6 s-1 for cefoxitin; Elizabethkingia meningoseptica [Rossolini 1998]
- 6 s-1 for cefoxitin (pH 7.2, 25°C, recombinant enzyme); Escherichia coli [Makena 2015]
- 6 s-1 for cephalothin (30°C, pH 7.0); Morganella morganii subsp. morganii [Power 2006]
- 6 s-1 for cephalothin (in 20 mM phosphate buffer, (pH 7.0) at 30°C); Morganella morganii subsp. morganii [Power 2006]
- 6 s-1 for meropenem; Escherichia coli [Alba 2005]
- 6 s-1 for nitrocefin (mutant enzyme W154A, 25°C, pH 7, in presence of 50 mM sodium bicarbonate); plasmid pGEM-T-easy [Baurin 2009]
- 6 s-1 for ticarcillin (30°C, pH 7.0); Pseudomonas aeruginosa [Poirel 2005a]
- 6.3 s-1 for cefaclor (mutant D120N, pH 7.0, 25°C); Stenotrophomonas maltophilia [Garrity 2004]
- 6.3 s-1 for nitrocefin (pH 7.2, 37°C, recombinant enzyme); Aliivibrio salmonicida [Kristiansen 2015]
- 6.4 s-1 for cefoxitin; Pseudomonas aeruginosa [Marchiaro 2007]
- 6.5 s-1 for meropenem (at 25°C in 50 mM sodium phosphate (pH 7.0)); Serratia fonticola [Fonseca 2007]
- 6.6 s-1 for 3-([[(2S)-3-(benzylamino)-2-methyl-3-oxopropanoyl]oxy]methyl)benzoic acid (pH 7.5, 25°C); Enterobacter cloacae [Adediran 2010]
- 6.6 s-1 for ampicillin (at 25°C in 100 mM sodium phosphate (pH 7.0)); Brachyspira pilosicoli [Meziane-Cherif 2008]
- 6.6 s-1 for penicillin (25°C, pH 7.0); Pseudomonas aeruginosa [Castanheira 2004]
- 6.65 s-1 for cephaloridine (beta-lactamase B); Staphylococcus aureus [Zygmunt 1992]
- 6.7 s-1 for ampicillin (wild type OXA-1, pH 7.4, room temperature); Escherichia coli [Leonard 2008]
- 6.7 s-1 for ceftazidime; Pseudomonas putida [Docquier 2003]
- 6.8 s-1 for Imipenem (pH 7.4, 22°C, T237A mutant enzyme); plasmid pBC [Papp-Wallace 2010]
- 6.9 s-1 for 3-[[(2S)-2-hydroxy-3-phenylpropanoyl]oxy]benzoic acid (pH not specified in the publication, temperature not specified in the publication); Enterobacter cloacae [Pelto 2010]
- 6.9 s-1 for piperacillin (25°C, pH 7.0); Pseudomonas aeruginosa [Castanheira 2004]
- 6.9 s-1 for ticarcillin; Pseudomonas putida [Docquier 2003]
- 60 s-1 for biapenem (above, K224Q mutant, 30°C, pH 6.5); Aeromonas hydrophila [Bebrone 2008]
- 60 s-1 for cefaclor; Stenotrophomonas maltophilia [Crowder 1998]
- 60 s-1 for ceftazidime (mutant enzyme P51L); Providencia stuartii [Caporale 2004]
- 60 s-1 for cephalothin (pH not specified in the publication, 30°C, recombinant enzyme); Pseudomonas otitidis [Borgianni 2015]
- 600 s-1 for Imipenem (pH 7.2, 25°C, recombinant enzyme); Klebsiella pneumoniae [Makena 2015]
- 600 s-1 for nitrocefin (mutant enzyme S164R); Providencia stuartii [Caporale 2004]
- 600 s-1 for Oxacillin (wild-type, 25°C, pH 7, in presence of 1.1 mM sodium bicarbonate); plasmid pGEM-T-easy [Baurin 2009]
- 600 s-1 for penicillin G (wild-type enzyme, pH 7.0, 25°C); Stenotrophomonas maltophilia [Garrity 2004]
- 61 s-1 for cefazolin (at 30°C in 50mM sodium phosphate buffer (pH 7.0)); Pseudomonas fluorescens [Michaux 2008]
- 61 s-1 for cefepime; Pseudomonas aeruginosa [Juan 2008]
- 61 s-1 for cefepime (VIM-13); Pseudomonas aeruginosa [Juan 2008]
- 61 s-1 for cefuroxime; Pseudomonas putida [Docquier 2003]
- 6110 s-1 for cefamandole; Serratia fonticola [Peduzzi 1997]
- 612 s-1 for cefotaxime; Pseudomonas aeruginosa [Juan 2008]
- 612 s-1 for cefotaxime (VIM-13); Pseudomonas aeruginosa [Juan 2008]
- 62 s-1 for cefotaxime (GC1 beta-lactamase); Enterobacter cloacae [Kumar 2004]
- 62 s-1 for cefotaxime (pH 7.5, 25°C, strain GCI); Enterobacter cloacae [Kumar 2004]
- 620 s-1 for ceftriazone; Serratia fonticola [Peduzzi 1997]
- 628 s-1 for penicillin G (pH 7.0, 25°C); Bacillus anthracis [Schlesinger 2011]
- 63 s-1 for cefalotin (pH 7.2, 25°C, recombinant enzyme); Escherichia coli [Makena 2015]
- 63 s-1 for cephalothin (pH 7.0, 22°C, mutant enzyme G240H); plasmid pQE32Chl17 [De Wals 2009]
- 63 s-1 for nitrocefin (lactamase CoCo-L1, 1.80 Co(2+)); Stenotrophomonas maltophilia [Hu 2008c]
- 63 s-1 for nitrocefin (wild-type enzyme); Burkholderia pseudomallei [Keith 2005]
- 630 s-1 for cefalotin (R276H mutant, 25°C); Escherichia coli [Perez-Llarena 2008]
- 64 s-1 for biapenem; Stenotrophomonas maltophilia [Crowder 1998]
- 64 s-1 for cephaloridine (37°C, pH 7.0); Escherichia coli [Doi 2004]
- 64 s-1 for penicillin G (pH and temperature not specified in the publication, mutant enzyme N170G); plasmid pBG66 [Brown 2009]
- 65 s-1 for ampicillin (pH 7.5, 30°C); Pseudomonas aeruginosa [Borgianni 2011]
- 65 s-1 for cefaclor (enzyme 1, BRO-1); Moraxella catarrhalis [Eliasson 1992]
- 65 s-1 for cephalothin; Stenotrophomonas maltophilia [Crowder 1998]
- 65 s-1 for cephalothin (mutant AmpC-A-S287N); Escherichia coli [Mammeri 2009]
- 65 s-1 for cephalothin (pH 7.4, 22°C, T237S mutant enzyme); plasmid pBC [Papp-Wallace 2010]
- 65 s-1 for nitrocefin (pH 7.2, 25°C, recombinant enzyme); Klebsiella pneumoniae [Makena 2015]
- 650 s-1 for benzylpenicillin (pH 7.0, 25°C); Pseudomonas aeruginosa [Lassaux 2011]
- 650 s-1 for benzylpenicillin (wild-type enzyme); Serratia marcescens [Yamaguchi 2005]
- 656 s-1 for cephalothin; Pseudomonas aeruginosa [Juan 2008]
- 656 s-1 for cephalothin (VIM-13); Pseudomonas aeruginosa [Juan 2008]
- 659 s-1 for 6-aminopenicillanic acid; Escherichia coli [Viadiu 1995]
- 667 s-1 for 7-(thienyl-2-acetamido)-3-[2-(4-,N,N-dimethylaminophenylazo)pyridinium-methyl]-3-cephem-4-carboxylic acid; Bacillus licheniformis [Ellerby 1990]
- 67 s-1 for ampicillin; Pseudomonas aeruginosa [Juan 2008]
- 67 s-1 for ampicillin (VIM-13); Pseudomonas aeruginosa [Juan 2008]
- 67 s-1 for cephaloridine; Stenotrophomonas maltophilia [Crowder 1998]
- 67.7 s-1 for cefepime (37°C, pH 7.0); Shigella sonnei [Nagano 2009]
- 677 s-1 for piperacillin (pH 7.5, 25°C, recombinant His-tagged wild-type enzyme); Klebsiella pneumoniae [Kumar 2018]
- 680 s-1 for cefalotin (R276G mutant, 25°C); Escherichia coli [Perez-Llarena 2008]
- 686 s-1 for cephaloridine; Citrobacter freundii [Sekiguchi 2008]
- 69 s-1 for cefaclor (enzyme 2, BRO-2); Moraxella catarrhalis [Eliasson 1992]
- 69 s-1 for cefazolin (pH 7.0, 22°C, wild-type enzyme); plasmid pQE32Chl17 [De Wals 2009]
- 69 s-1 for ertapenem (pH not specified in the publication, 30°C, recombinant enzyme); Pseudomonas otitidis [Borgianni 2015]
- 690 s-1 for (6R,7R)-3-[(acetyloxy)methyl]-8-oxo-7-[(thiophen-2-ylacetyl)amino]-5-thia-1-azabicyclo[4.2.0]oct-2-ene-2-carboxylate (pH and temperature not specified in the publication); Enterobacter cloacae [Ganta 2009]
- 690 s-1 for cephalothin (P99 beta-lactamase); Enterobacter cloacae [Kumar 2004]
- 690 s-1 for cephalothin (pH 7.5, 25°C, strain P99); Enterobacter cloacae [Kumar 2004]
- 690 s-1 for nitrocefin (pH 7.0, 25°C); Pseudomonas aeruginosa [Lassaux 2011]
- 692 s-1 for penicillin G (lactamase ZnCo-L1, 25°C, pH 7.0); Escherichia coli [Hu 2009a]
- 7 s-1 for ampicillin (in 0.01 M phosphate buffer (pH 7.0), at 25°C); Kluyvera ascorbata [Rodriguez 2007]
- 7 s-1 for cefoxitin; Pseudomonas putida [Koh 2008]
- 7 s-1 for cefoxitin (above); Pectobacterium carotovorum [Stoczko 2008]
- 7 s-1 for cefoxitin (enzyme diluted in HEPES buffer containing 50 microM ZnCl2 supplemented with bovine serum albumin); Pseudomonas putida [Koh 2008]
- 7 s-1 for cefuroxime; Klebsiella pneumoniae [Mendonca 2008]
- 7 s-1 for meropenem (pH 7.0, 25°C); Pseudomonas aeruginosa [Lassaux 2011]
- 7.28 s-1 for Imipenem (in 30 mM sodium cacodylate buffer (pH 6.5) plus 0.05 mM ZnSO4); Chryseobacterium indologenes [Perilli 2006]
- 7.4 s-1 for 3-([[(2S)-3-(benzylamino)-2-methoxy-3-oxopropanoyl]oxy]methyl)benzoic acid (pH 7.5, 25°C); Enterobacter cloacae [Adediran 2010]
- 7.4 s-1 for nitrocefin (TEM-149 wild-type, pH 7.0, 25°C); Klebsiella aerogenes [Perilli 2008]
- 7.5 s-1 for nitrocefin (mutant enzyme D120A, 1 mM Zn(NO3)2 added); Serratia marcescens [Yamaguchi 2005]
- 70 s-1 for ampicillin (30°C, pH 7.0); Burkholderia cenocepacia [Poirel 2009]
- 70 s-1 for cefoperazone; Serratia fonticola [Peduzzi 1997]
- 70 s-1 for cephaloridine (wild-type, 25°C, pH 7, in presence of 50 mM sodium bicarbonate); plasmid pGEM-T-easy [Baurin 2009]
- 70 s-1 for Imipenem (pH 7.0, 25°C); Pseudomonas aeruginosa [Lassaux 2011]
- 700 s-1 for cefalotin (R276C mutant, 25°C); Escherichia coli [Perez-Llarena 2008]
- 707 s-1 for aztreonam; Enterobacter cloacae [Mariotte-Boyer 1996]
- 71 s-1 for Imipenem; Aeromonas sobria [Yang 1996]
- 7150 s-1 for cephalothin; Serratia fonticola [Peduzzi 1997]
- 72 s-1 for cephalexin (at 30°C in 50mM sodium phosphate buffer (pH 7.0)); Enterobacter cloacae [Michaux 2008]
- 72 s-1 for nitrocefin (pH 7.0, 30°C); Klebsiella pneumoniae [Lee 2011]
- 724 s-1 for ampicillin (pH 7.2, 25°C, recombinant enzyme); Escherichia coli [Makena 2015]
- 74.8 s-1 for cefuroxime (GC1 beta-lactamase); Enterobacter cloacae [Kumar 2004]
- 74.8 s-1 for cephalothin (pH 7.5, 25°C, strain GCI); Enterobacter cloacae [Kumar 2004]
- 743 s-1 for doripenem (pH 7.2, 25°C, recombinant enzyme); Escherichia coli [Makena 2015]
- 745 s-1 for cefpirome; Serratia fonticola [Peduzzi 1997]
- 75 s-1 for ampicillin; Bacteroides fragilis [Toney 1997]
- 75 s-1 for benzylpenicillin (at 30°C in 50 mM sodium phosphate buffer (pH 7.0)); Serratia marcescens [Michaux 2008]
- 75 s-1 for cefalotin (pH 7.2, 25°C, recombinant enzyme); Klebsiella pneumoniae [Makena 2015]
- 75 s-1 for doripenem (pH 7.2, 25°C, recombinant enzyme); Escherichia coli [Makena 2015]
- 757 s-1 for Imipenem (pH 7.2, 25°C, recombinant enzyme); Escherichia coli [Makena 2015]
- 757 s-1 for penicillin G; Pseudomonas aeruginosa [Juan 2008]
- 757 s-1 for penicillin G (VIM-13); Pseudomonas aeruginosa [Juan 2008]
- 761 s-1 for penicillin G (lactamase ZnZn-L1, 25°C, pH 7.0); Escherichia coli [Hu 2009a]
- 765 s-1 for nitrocefin (30°C, pH 7.0, plasmid-encoded, pBC2e, beta-lactamase MIR-1); Escherichia coli [Bauvois 2005]
- 765 s-1 for nitrocefin (30°C, pH 7.0, plasmid-encoded, pBC4e, beta-lactamase CMY-2); Escherichia coli [Bauvois 2005]
- 77 s-1 for ampicillin; Escherichia coli [Alba 2005]
- 77 s-1 for ampicillin (mutant D120N, pH 7.0, 25°C); Stenotrophomonas maltophilia [Garrity 2004]
- 77 s-1 for cephalothin (pH 7.0, 22°C, wild-type enzyme); plasmid pQE32Chl17 [De Wals 2009]
- 770 s-1 for benzylpenicillin; Serratia fonticola [Peduzzi 1997]
- 770 s-1 for piperacillin; Escherichia coli [Vakulenko 1999]
- 78 s-1 for azlocillin; Pseudomonas aeruginosa [Samuelsen 2008b]
- 780 s-1 for cephaloridine; Escherichia coli [Vakulenko 1999]
- 780 s-1 for nitrocefin (at 30°C in 50mM sodium phosphate buffer (pH 7.0)); Enterobacter cloacae [Michaux 2008]
- 780 s-1 for Oxacillin (30°C); Fusobacterium nucleatum [Voha 2006]
- 780 s-1 for Oxacillin (at 30°C); Fusobacterium nucleatum [Voha 2006]
- 782 s-1 for benzylpenicillin; Escherichia coli [Viadiu 1995]
- 79 s-1 for Loracarbef (enzyme 1, BRO-1); Moraxella catarrhalis [Eliasson 1992]
- 79.5 s-1 for nitrocefin (mutant enzyme D170N); Burkholderia pseudomallei [Keith 2005]
- 8 s-1 for ampicillin (30°C, pH 7.0); Shewanella algae [Heritier 2004]
- 8 s-1 for cefepime (more than); Pseudomonas putida [Koh 2008]
- 8 s-1 for cephalothin (mutant enzyme W154F, 25°C, pH 7, in presence of 50 mM sodium bicarbonate); plasmid pGEM-T-easy [Baurin 2009]
- 8 s-1 for ertapenem; Pseudomonas aeruginosa [Samuelsen 2008b]
- 8 s-1 for Imipenem (pH 7.2, 37°C, recombinant enzyme); Aliivibrio salmonicida [Kristiansen 2015]
- 8 s-1 for nitrocefin (mutant enzyme P51L); Providencia stuartii [Caporale 2004]
- 8 s-1 for nitrocefin (mutant enzyme W154G, 25°C, pH 7, in presence of 50 mM sodium bicarbonate); plasmid pGEM-T-easy [Baurin 2009]
- 8 s-1 for Oxacillin; Staphylococcus aureus [Guo 1999]
- 8 s-1 for piperacillin (pH and temperature not specified in the publication); Pseudomonas luteola [Doublet 2010]
- 8 s-1 for ticarcillin; Klebsiella pneumoniae [Mendonca 2008]
- 8.1 s-1 for cephalothin (mutant D120N, pH 7.0, 25°C); Stenotrophomonas maltophilia [Garrity 2004]
- 8.17 s-1 for cefuroxime (in 100 mM MES (pH 6.4)); Mycobacterium tuberculosis [Hugonnet 2007]
- 8.17 s-1 for cephalotin (in 100 mM MES (pH 6.4)); Mycobacterium tuberculosis [Hugonnet 2007]
- 8.2 s-1 for (2S,5R,6R)-6-[[(2R)-2-carboxy-2-thiophen-3-ylacetyl]amino]-3,3-dimethyl-7-oxo-4-thia-1-azabicyclo[3.2.0]heptane-2-carboxylic acid (beta-lactamases CTX-M-25); Escherichia coli [Munday 2004]
- 8.2 s-1 for tazobactam; Pseudomonas putida [Koh 2008]

References:
[Vakulenko 1999] Vakulenko, S.B.; Taibi-Tronche, P.; Toth, M.; Massova, I.; Lerner, S.A.; Mobashery, S. Effects on substrate profile by mutational substitutions at position 164 and 179 of the class A TEMpUC19beta-lactamase from Escherichia coli (1999), J. Biol. Chem., 274, 23052-23060.
[Guo 1999] Guo, F.; Huynh, J.; Dmitrienko, G.I.; Viswanatha, T.; Clarke, A.J. The role of the non-conserved residue at position 104 of class A beta-lactamases in susceptibility to mechanism-based inhibitors (1999), Biochim. Biophys. Acta, 1431, 132-147.
[Lin 1998] Lin, S.; Thomas, M.; Shlaes, D.M.; Rudin, S.D.; Knox, J.R.; Anderson, V.; Bonomo, R.A. Kinetic analysis of an inhibitor-resistant variant of the OHIO-1 beta-lactamase, an SHV-family class A enzyme (1998), Biochem. J., 333, 395-400.
[Rossolini 1998] Rossolini, G.M.; Franceschini, N.; Riccio, M.L.; Mercuri, P.S.; Perilli, M.; Galleni, M.; Frere, J.M.; Amicosante,G. Characterisation and sequence of the Chryseobacterium (flavobacterium) meningosepticum carbapenemase: a new molecular class B beta-lactamase showing a broad substrate profile (1998), Biochem. J., 332, 145-152.
[Crowder 1998] Crowder, M.W.; Walsh, T.R.; Banovic, L.; Pettit, M.; Spencer, J. Overexpression, purification, and characterization of the cloned metallo-beta-lactamase L1 from Stenotrophomonas maltophilia (1998), Antimicrob. Agents Chemother., 42, 921-926.
[Peduzzi 1997] Peduzzi, J.; Farzaneh, S.; Reynaud, A.; Barthelemy, M.; Labia, R. Characterization and amino acid sequence analysis of a new oxyimino cephalosporin-hydrolysing class A beta-lactamase from Serratia fonticolc CUV (1997), Biochim. Biophys. Acta, 1341, 58-70.
[Toney 1997] Toney, J.H.; Wu, J.K.; Overbye, K.M.; Thompson, C.M.; Pompliano, D.L. High-yield expression, purification, and characterization of active, soluble Bacteroides fragilis metallo-beta-lactamase, CcrA (1997), Protein Expr. Purif., 9, 355-362.
[Feller 1997] Feller, G.; Zekhnini, Z.; Lamotte-Brasseur, J.; Gerday, C. Enzymes from cold-adapted microorganisms: the class C beta-lactamase from antarctic psychrophile Psychrobacter immobilis A5 (1997), Eur. J. Biochem., 244, 186-191.
[Mariotte-Boyer 1996] Mariotte-Boyer, S.; Nicolas-Chanoine, M.H.; Labia, R. A kinetic study of NMC-A beta-lactamase, an Ambler class A carbapenemase also hydrolysing cephamycins (1996), FEMS Microbiol. Lett., 143, 29-33.
[Yang 1996] Yang, A.; Bush, K. Biochemical characterization of the carbapenem-hydrolyzing beta-lactamse AsbM1 from Aeromonas sobria AER 14M; a member of a novel subgroup of metallo-beta-lactamases (1996), FEMS Microbiol. Lett., 137, 193-200.
[Viadiu 1995] Viadiu, H.; Osuna, J.; Fink, A.L.; Soberon, X. A new TEM beta-lactamase double mutant with broadened specificity reveals substrate-dependent functional interactions (1995), J. Biol. Chem., 270, 781-787.
[Eliasson 1992] Eliasson, I.; Kamme, C.; Vang, M.; Waley, S.G. Characterization of cell-bound papain-soluble beta-lactamases in BRO-1 and BRO-2 producing strains of Moraxella (Branhamella) catarrhalis and Moraxella nonliquefaciens (1992), Eur. J. Clin. Microbiol. Infect. Dis., 11, 313-321.
[Zygmunt 1992] Zygmunt, D.J.; Stratton, C.W.; Kernodle, D.S. Characterization of four beta-lactamases produced by Straphylococcus aureus (1992), Antimicrob. Agents Chemother., 36, 440-445.
[Ellerby 1990] Ellerby, L.M.; Escobar, W.A.; Fink, A.L.; Mitchinson, C.; Wells, J.A. The role of lysine-234 in beta-lactamase catalysis probed by site directed mutagenesis (1990), Biochemistry, 29, 5797-5806.
[Lim 2001] Lim, D.; Sanschagrin, F.; Passmore, L.; De Castro, L.; Levesque, R.C.; Strynadka, N.C. Insights into the molecular basis for the carbenicillinase activity of PSE-4 beta-lactamase from crystallographic and kinetic studies (2001), Biochemistry, 40, 395-402.
[Kumar 2004] Kumar, S.; Adediran, S.A.; Nukaga, M.; Pratt, R.F. Kinetics of turnover of cefotaxime by the Enterobacter cloacae P99 and GCl beta-lactamases: two free enzyme forms of the P99 beta-lactamase detected by a combination of pre- and post-steady state kinetics (2004), Biochemistry, 43, 2664-2672.
[Garrity 2004] Garrity, J.D.; Carenbauer, A.L.; Herron, L.R.; Crowder, M.W. Metal binding Asp-120 in metallo-beta-lactamase L1 from Stenotrophomonas maltophilia plays a crucial role in catalysis (2004), J. Biol. Chem., 279, 920-927.
[Heritier 2004] Heritier, C.; Poirel, L.; Nordmann, P. Genetic and biochemical characterization of a chromosome-encoded carbapenem-hydrolyzing ambler class D beta-lactamase from Shewanella algae (2004), Antimicrob. Agents Chemother., 48, 1670-1675.
[Doi 2004] Doi, Y.; Wachino, J.; Ishiguro, M.; Kurokawa, H.; Yamane, K.; Shibata, N.; Shibayama, K.; Yokoyama, K.; Kato, H.; Yagi, T.; Arakawa, Y. Inhibitor-sensitive AmpC beta-lactamase variant produced by an Escherichia coli clinical isolate resistant to oxyiminocephalosporins and cephamycins (2004), Antimicrob. Agents Chemother., 48, 2652-2658.
[Caporale 2004] Caporale, B.; Franceschini, N.; Perilli, M.; Segatore, B.; Rossolini, G.M.; Amicosante, G. Biochemical characterization of laboratory mutants of extended-spectrum beta-lactamase TEM-60 (2004), Antimicrob. Agents Chemother., 48, 3579-3582.
[Castanheira 2004] Castanheira, M.; Toleman, M.A.; Jones, R.N.; Schmidt, F.J.; Walsh, T.R. Molecular characterization of a beta-lactamase gene, blaGIM-1, encoding a new subclass of metallo-beta-lactamase (2004), Antimicrob. Agents Chemother., 48, 4654-4661.
[Munday 2004] Munday, C.J.; Boyd, D.A.; Brenwald, N.; Miller, M.; Andrews, J.M.; Wise, R.; Mulvey, M.R.; Hawkey, P.M. Molecular and kinetic comparison of the novel extended-spectrum beta-lactamases CTX-M-25 and CTX-M-26 (2004), Antimicrob. Agents Chemother., 48, 4829-4834.
[Keith 2005] Keith, K.E.; Oyston, P.C.; Crossett, B.; Fairweather, N.F.; Titball, R.W.; Walsh, T.R.; Brown, K.A. Functional characterization of OXA-57, a class D beta-lactamase from Burkholderia pseudomallei (2005), Antimicrob. Agents Chemother., 49, 1639-1641.
[Poirel 2005a] Poirel, L.; Brinas, L.; Verlinde, A.; Ide, L.; Nordmann, P. BEL-1, a novel clavulanic acid-inhibited extended-spectrum beta-lactamase, and the class 1 integron In120 in Pseudomonas aeruginosa (2005), Antimicrob. Agents Chemother., 49, 3743-3748.
[Bauvois 2005] Bauvois, C.; Ibuka, A.S.; Celso, A.; Alba, J.; Ishii, Y.; Frere, J.M.; Galleni, M. Kinetic properties of four plasmid-mediated AmpC beta-lactamases (2005), Antimicrob. Agents Chemother., 49, 4240-4246.
[Alba 2005] Alba, J.; Ishii, Y.; Thomson, K.; Moland, E.S.; Yamaguchi, K. Kinetics study of KPC-3, a plasmid-encoded class A carbapenem-hydrolyzing beta-lactamase (2005), Antimicrob. Agents Chemother., 49, 4760-4762.
[Voha 2006] Voha, C.; Docquier, J.D.; Rossolini, G.M.; Fosse, T. Genetic and biochemical characterization of FUS-1 (OXA-85), a narrow-spectrum class D beta-lactamase from Fusobacterium nucleatum subsp. polymorphum (2006), Antimicrob. Agents Chemother., 50, 2673-2679.
[Power 2006] Power, P.; Galleni, M.; Ayala, J.A.; Gutkind, G. Biochemical and molecular characterization of three new variants of AmpC beta-lactamases from Morganella morganii (2006), Antimicrob. Agents Chemother., 50, 962-967.
[Yamaguchi 2005] Yamaguchi, Y.; Kuroki, T.; Yasuzawa, H.; Higashi, T.; Jin, W.; Kawanami, A.; Yamagata, Y.; Arakawa, Y.; Goto, M.; Kurosaki, H. Probing the role of Asp-120(81) of metallo-beta-lactamase (IMP-1) by site-directed mutagenesis, kinetic studies, and X-ray crystallography (2005), J. Biol. Chem., 280, 20824-20832.
[Docquier 2003] Docquier, J.D.; Riccio, M.L.; Mugnaioli, C.; Luzzaro, F.; Endimiani, A.; Toniolo, A.; Amicosante, G.; Rossolini, G.M. IMP-12, a new plasmid-encoded metallo-beta-lactamase from a Pseudomonas putida clinical isolate. (2003), Antimicrob. Agents Chemother., 47, 1522-1528.
[Perilli 2006] Perilli, M.; Caporale, B.; Celenza, G.; Pellegrini, C.; Docquier, J.D.; Mezzatesta, M.; Rossolini, G.M.; Stefani, S.; Amicosante, G. Identification and characterization of a new metallo-beta-lactamase, IND-5, from a clinical isolate of Chryseobacterium indologenes (2006), Antimicrob. Agents Chemother., 51, 2988-2990.
[Girlich 2007] Girlich, D. ; Leclercq, R. ; Naas, T.; Nordmanni, P. Molecular and biochemical characterization of the chromosome-encoded class A beta-lactamase BCL-1 from Bacillus clausii (2007), Antimicrob. Agents Chemother., 51, 4009-4014.
[Fonseca 2007] Fonseca, F.; Sarmento, A.C.; Henriques, I.; Samyn, B.; van Beeumen, J.; Domingues,P.; Domingues, M.R.; Saavedra, M.J.; and Correia, A. Biochemical characterization of SFC-1, a class A carbapenem-hydrolyzing beta-lactamase (2007), Antimicrob. Agents Chemother., 51, 4512-4514.
[Meziane-Cherif 2008] Meziane-Cherif, D.; Lambert, T.; Dupechez, M.; Courvalin, P.; Galimand, M. Genetic and biochemical characterization of OXA-63, a new class D beta lactamase from Brachyspira pilosicoli BM4442 (2008), Antimicrob. Agents Chemother., 52, 1264-1268.
[Marchiaro 2007] Marchiaro, P.; Tomatis, P.E.; Mussi, M.A.; Pasteran, F.; Viale, A.M; Limansky, A.S.; Vila, A.J. Biochemical characterization of metallo-beta-lactamase VIM-11 from a Pseudomonas aeruginosa clinical strain (2007), Antimicrob. Agents Chemother., 52, 2250-2252.
[Hugonnet 2007] Hugonnet, J.E.; Blanchard, J.S. Irreversible inhibition of the Mycobacterium tuberculosis beta-lactamase by clavulanate (2007), Biochemistry, 46, 11998-12004.
[Michaux 2008] Michaux, C.; Massant, J.; Kerff, F.; Frere, J.M.; Docquier, J.D.; Vandenberghe, I.; Samyn, B.; Pierrard, A.; Feller, G.; Charlier, P.; Van Beeumen, J.; Wouters, J. Crystal structure of a cold-adapted class C beta-lactamase (2008), FEBS J., 275, 1687-1697.
[Ishii 2007] Ishii, Y.; Galleni, M.; Ma, L.; Frere, J.-M.; Yamaguchi, K. Biochemical characterisation of the CTX-M-14 beta-lactamase (2007), Int. J. Antimicrob. Agents, 29, 159-164.
[Rodriguez 2007] Rodriguez, M.M.; Power, P.; Bauvois, C.; Di Conza, J.; Ayala, J.A.; Galleni, M.; Gutkind, G. Characterisation of KLUA-9, a beta-lactamase from extended-spectrum cephalosporin-susceptible Kluyvera ascorbata, and genetic organisation of blaKLUA-9 (2007), Int. J. Antimicrob. Agents, 29, 332-337.
[Juan 2008] Juan, C.; Beceiro, A.; Gutiérrez, O.; Albertí, S.; Garau, M.; Pérez, J.L.; Bou, G.; Oliver, A. Characterization of the new metallo-beta-lactamase VIM-13 and its integron-borne gene from a Pseudomonas aeruginosa clinical isolate in Spain (2008), Antimicrob. Agents Chemother., 52, 3589-3596.
[Koh 2008] Koh, T.H.; Yamaguchi, K.; Ishii, Y. Characterisation of the metallo-beta-lactamase VIM-6 and its genetic support (2008), Int. J. Antimicrob. Agents, 32, 446-449.
[Mendonca 2008] Mendonca, N.; Manageiro, V.; Bonnet, R.; Canica, M. Biochemical characterization of SHV-55, an extended-spectrum class a beta -lactamase from Klebsiella pneumoniae (2008), Antimicrob. Agents Chemother., 52, 1897-1898.
[Stoczko 2008] Stoczko, M.; Frere, J.; Rossolini, G.M.; Docquier, J. Functional diversity among metallo-beta -lactamases: characterization of the CAR-1 enzyme of Erwinia carotovora (2008), Antimicrob. Agents Chemother., 52, 2473-2479.
[Samuelsen 2008b] Samuelsen, O.; Castanheira, M.; Walsh, T.R.; Spencer, J. Kinetic characterization of VIM-7, a divergent member of the VIM metallo-beta -lactamase family (2008), Antimicrob. Agents Chemother., 52, 2905-2908.
[Sekiguchi 2008] Sekiguchi, J.; Morita, K.; Kitao, T.; Watanabe, N.; Okazaki, M.; Miyoshi-Akiyama, T.; Kanamori, M.; Kirikae, T. KHM-1, a novel plasmid-mediated metallo-beta -lactamase from a Citrobacter freundii clinical isolate (2008), Antimicrob. Agents Chemother., 52, 4194-4197.
[Perilli 2008] Perilli, M.; Celenza, G.; De Santis, F.; Pellegrini, C.; Forcella, C.; Rossolini, G.M.; Stefani, S.; Amicosante, G. E240V substitution increases catalytic efficiency toward ceftazidime in a new natural TEM-type extended-spectrum beta -lactamase, TEM-149, from Enterobacter aerogenes and Serratia marcescens clinical isolates (2008), Antimicrob. Agents Chemother., 52, 915-919.
[Mammeri 2009] Mammeri, H.; Galleni, M.; Nordmann, P. Role of the Ser-287-Asn replacement in the hydrolysis spectrum extension of AmpC beta -lactamases in Escherichia coli (2009), Antimicrob. Agents Chemother., 53, 323-326.
[Nagano 2009] Nagano, Y.; Nagano, N.; Wachino, J.; Ishikawa, K.; Arakawa, Y. Novel chimeric beta -lactamase CTX-M-64, a hybrid of CTX-M-15-like and CTX-M-14 beta -lactamases, found in a Shigella sonnei strain resistant to various oxyimino-cephalosporins, including ceftazidime (2009), Antimicrob. Agents Chemother., 53, 69-74.
[Poirel 2009] Poirel, L.; Rodriguez-Martinez, J.; Plesiat, P.; Nordmann, P. Naturally occurring class A beta -lactamases from the Burkholderia cepacia complex (2009), Antimicrob. Agents Chemother., 53, 876-882.
[Leonard 2008] Leonard, D.A.; Hujer, A.M.; Smith, B.A.; Schneider, K.D.; Bethel, C.R.; Hujer, K.M.; Bonomo, R.A. The role of OXA-1 beta -lactamase Asp66 in the stabilization of the active-site carbamate group and in substrate turnover (2008), Biochem. J., 410, 455-462.
[Bebrone 2008] Bebrone, C.; Anne, C.; Kerff, F.; Garau, G.; De Vriendt, K.; Lantin, R.; Devreese, B.; Van Beeumen, J.; Dideberg, O.; Frere, J.; Galleni, M. Mutational analysis of the zinc- and substrate-binding sites in the CphA metallo-beta -lactamase from Aeromonas hydrophila (2008), Biochem. J., 414, 151-159.
[Hu 2009a] Hu, Z.; Spadafora, L.J.; Hajdin, C.E.; Bennett, B.; Crowder, M.W. Structure and mechanism of copper- and nickel-substituted analogues of metallo-beta -lactamase L1 (2009), Biochemistry, 48, 2981-2989.
[Hu 2008c] Hu, Z.; Periyannan, G.; Bennett, B.; Crowder, M.W. Role of the Zn1 and Zn2 sites in Metallo-beta -lactamase L1 (2008), J. Am. Chem. Soc., 130, 14207-14216.
[Perez-Llarena 2008] Perez-Llarena, F.J.; Cartelle, M.; Mallo, S.; Beceiro, A.; Perez, A.; Villanueva, R.; Romero, A.; Bonnet, R.; Bou, G. Structure-function studies of arginine at position 276 in CTX-M beta -lactamases (2008), J. Antimicrob. Chemother., 61, 792-797.
[Drawz 2010] Drawz, S.M.; Bethel, C.R.; Doppalapudi, V.R.; Sheri, A.; Pagadala, S.R.; Hujer, A.M.; Skalweit, M.J.; Anderson, V.E.; Chen, S.G.; Buynak, J.D.; Bonomo, R.A. Penicillin sulfone inhibitors of class D beta-lactamases (2010), Antimicrob. Agents Chemother., 54, 1414-1424.
[Papp-Wallace 2010] Papp-Wallace, K.M.; Taracila, M.; Hornick, J.M.; Hujer, A.M.; Hujer, K.M.; Distler, A.M.; Endimiani, A.; Bonomo, R.A. Substrate selectivity and a novel role in inhibitor discrimination by residue 237 in the KPC-2 beta-lactamase (2010), Antimicrob. Agents Chemother., 54, 2867-2877.
[Doublet 2010] Doublet, B.; Robin, F.; Casin, I.; Fabre, L.; Le Fleche, A.; Bonnet, R.; Weill, F.X. Molecular and biochemical characterization of the natural chromosome-encoded class A beta-lactamase from Pseudomonas luteola (2010), Antimicrob. Agents Chemother., 54, 45-51.
[Baurin 2009] Baurin, S.; Vercheval, L.; Bouillenne, F.; Falzone, C.; Brans, A.; Jacquamet, L.; Ferrer, J.L.; Sauvage, E.; Dehareng, D.; Frere, J.M.; Charlier, P.; Galleni, M.; Kerff, F. Critical role of tryptophan 154 for the activity and stability of class D beta-lactamases (2009), Biochemistry, 48, 11252-11263.
[Ganta 2009] Ganta, S.R.; Perumal, S.; Pagadala, S.R.; Samuelsen, O.; Spencer, J.; Pratt, R.F.; Buynak, J.D. Approaches to the simultaneous inactivation of metallo- and serine-beta-lactamases (2009), Bioorg. Med. Chem. Lett., 19, 1618-1622.
[Brown 2009] Brown, N.G.; Shanker, S.; Prasad, B.V.; Palzkill, T. Structural and biochemical evidence that a TEM-1 beta-lactamase N170G active site mutant acts via substrate-assisted catalysis (2009), J. Biol. Chem., 284, 33703-33712.
[De Wals 2009] De Wals, P.Y.; Doucet, N.; Pelletier, J.N. High tolerance to simultaneous active-site mutations in TEM-1 beta-lactamase: Distinct mutational paths provide more generalized beta-lactam recognition (2009), Protein Sci., 18, 147-160.
[Lassaux 2011] Lassaux, P.; Traore, D.A.; Loisel, E.; Favier, A.; Docquier, J.D.; Sohier, J.S.; Laurent, C.; Bebrone, C.; Frere, J.M.; Ferrer, J.L.; Galleni, M. Biochemical and structural characterization of the subclass B1 metallo-beta-lactamase VIM-4 (2011), Antimicrob. Agents Chemother., 55, 1248-1255.
[Borgianni 2011] Borgianni, L.; Prandi, S.; Salden, L.; Santella, G.; Hanson, N.D.; Rossolini, G.M.; Docquier, J.D. Genetic context and biochemical characterization of the IMP-18 metallo-beta-lactamase identified in a Pseudomonas aeruginosa isolate from the United States (2011), Antimicrob. Agents Chemother., 55, 140-145.
[Fonseca 2011] Fonseca, F.; Arthur, C.J.; Bromley, E.H.; Samyn, B.; Moerman, P.; Saavedra, M.J.; Correia, A.; Spencer, J. Biochemical characterization of Sfh-I, a subclass B2 metallo-beta-lactamase from Serratia fonticola UTAD54 (2011), Antimicrob. Agents Chemother., 55, 5392-5395.
[Lee 2011] Lee, K.; Yum, J.H.; Yong, D.; Jeong, S.H.; Rossolini, G.M.; Docquier, J.D.; Chong, Y. Biochemical characterization of the TEM-107 extended-spectrum beta-lactamase in a Klebsiella pneumoniae isolate from South Korea (2011), Antimicrob. Agents Chemother., 55, 5930-5932.
[Pelto 2010] Pelto, R.B.; Pratt, R.F. Serendipitous discovery of alpha-hydroxyalkyl esters as beta-lactamase substrates (2010), Biochemistry, 49, 10496-10506.
[Adediran 2010] Adediran, S.; Cabaret, D.; Lohier, J.; Wakselman, M.; Pratt, R. Substituted aryl malonamates as new serine beta-lactamase substrates: structure-activity studies (2010), Bioorg. Med. Chem., 18, 282-291.
[Schlesinger 2011] Schlesinger, S.R.; Kim, S.G.; Lee, J.S.; Kim, S.K. Purification development and characterization of the zinc-dependent metallo-beta-lactamase from Bacillus anthracis (2011), Biotechnol. Lett., 33, 1417-1422.
[Borgianni 2015] Borgianni, L.; De Luca, F.; Thaller, M.C.; Chong, Y.; Rossolini, G.M.; Docquier, J.D. Biochemical characterization of the POM-1 metallo-beta-lactamase from Pseudomonas otitidis (2015), Antimicrob. Agents Chemother., 59, 1755-1758.
[Makena 2015] Makena, A.; Brem, J.; Pfeffer, I.; Geffen, R.E.; Wilkins, S.E.; Tarhonskaya, H.; Flashman, E.; Phee, L.M.; Wareham, D.W.; Schofield, C.J. Biochemical characterization of New Delhi metallo-beta-lactamase variants reveals differences in protein stability (2015), J. Antimicrob. Chemother., 70, 463-469.
[Kristiansen 2015] Kristiansen, A.; Grgic, M.; Altermark, B.; Leiros, I. Properties and distribution of a metallo-beta-lactamase (ALI-1) from the fish pathogen Aliivibrio salmonicida LFI1238 (2015), J. Antimicrob. Chemother., 70, 766-772.
[Kumar 2018] Kumar, G.; Biswal, S.; Nathan, S.; Ghosh, A.S. Glutamate residues at positions 162 and 164 influence the beta-lactamase activity of SHV-14 obtained from Klebsiella pneumoniae (2018), FEMS Microbiol. Lett., 365, fnx259 .